Organism: Streptomyces spectabilis

Sub-pathway: S-adenosyl-L-methionine from L-methionine
Step 1 of 1: S-adenosylmethionine synthase, gene metK, UniProt Q9X4Q2, EC 2.5.1.6
  L-methionine + ATP + H2O = S-adenosyl-L-methionine + phosphate + diphosphate [RHEA:21080]
  Cofactors: Mg(2+), K(+)
  Location: Cytoplasm
  Evidence for the pathway: by sequence model

Pathway: S-adenosyl-L-methionine biosynthesis (amino-acid biosynthesis) in Streptomyces spectabilis.
